MNXR203582: reaction in the MetaNetX namespace

Reaction: FADH2 (MNXM1105762) + 2 H(+) (MNXM1) + 2-oxopentanoate (MNXM4302) = FAD (MNXM1364149) + (2R)-hydroxypentanoate (MNXM48366)
Mass and charge balanced.

The same reaction in each source database:
- Rhea 82487: (2R)-hydroxypentanoate + FAD + H(+) = 2-oxopentanoate + FADH2
